Reaction: CO2 + 2-methylpropanal = H(+) + 3-methyl-2-oxobutanoate
Mass and charge balanced.
Compounds:
- CO2 (MNXM13; chebi:16526), CO2, charge 0, SMILES O=C=O
- 2-methylpropanal (MNXM5189; chebi:48943), C4H8O, charge 0, SMILES CC(C)C=O
- H(+) (MNXM1; mnx:PROTON), H, charge 1, SMILES [H+]
- 3-methyl-2-oxobutanoate (MNXM732866; chebi:11851), C5H7O3, charge -1, SMILES CC(C)C(=O)C(=O)[O-]

The same reaction in each source database:
- BiGG: CO2 CO2 + 2 methylpropanal C4H8O = 3-Methyl-2-oxobutanoate + H+
- MetaCyc: 3-methyl-2-oxobutanoate + H+ => isobutanal + CO2
- Rhea: 3-methyl-2-oxobutanoate + H(+) = 2-methylpropanal + CO2
- ModelSEED: H+ + 3-Methyl-2-oxobutanoate = CO2 + 2-methylpropanal
- ModelSEED: H+ + 3-Methyl-2-oxobutanoate = CO2 + isobutanal

Names: 3 Methyl 2 oxobutanoate decarboxylase; 3-Methyl-2-oxobutanoate decarboxylase; 3MOBDC; RXN-7643.c; RXN-7643.n; RXN-7643.m; pyruvate decarboxylase; branched-chain-2-oxoacid decarboxylase
EC numbers: 4.1.1.1 (pyruvate decarboxylase); 4.1.1.72 (branched-chain-2-oxoacid decarboxylase)
Source identifiers: BiGG 3MOBDC, MetaCyc RXN-7643, Rhea 54356, ModelSEED rxn13203, ModelSEED rxn24344, ModelSEED rxn24345, ModelSEED rxn28344
MetaNetX MNXR94922
